A lipid-related gene of Mus musculus (LIPID MAPS Proteome Database).

Function: IRBP shuttles 11-cis and all trans retinoids between the retinol isomerase in the pigment epithelium and the visual pigments in the photoreceptor cells of the retina.
Similarity: Belongs to the peptidase S41A family. {ECO:0000305}.
Subcellular Location: Secreted, extracellular space, extracellular matrix, interphotoreceptor matrix. Note=Interphotoreceptor matrix that permeates the space between the retina and the contiguous layer of pigment epithelium cells.
Tissue Specificity: Expressed in the photosensitive tissues; retina and pineal gland. {ECO:0000269 PubMed:1342928}.
Reactome pathways: Diseases associated with visual transduction; The canonical retinoid cycle in rods (twilight vision); The retinoid cycle in cones (daylight vision); Visual phototransduction
GO function: retinal binding (IEA); retinol binding (IEA); serine-type peptidase activity (IEA)
GO process: transport (IEA)
GO component: extracellular space (IEA); interphotoreceptor matrix (IEA)
Domains: ClpP/crotonase-like domain; Tail specific protease

Together, these records describe Rbp3, retinol binding protein 3, interstitial (Mus musculus).